Nedaplatin
KEGG compound C12862

Properties:
* Formula: C2H8N2O3Pt
* Exact mass: 303.0183
* Mol weight: 303.18

Comment:
* Same as: D01416

Cross-references:
* CAS: 95734-82-0
* PubChem: 583251
* ChEBI: 31898
* J-GLOBAL: J1.844.106C
